Text mining of the figure suggests these Homo sapiens genes: CYP17A1, HSD3B2, CYP21A2, CYP11B1, HSD17B6, HSD11B1, HSD17B3, AKR1C3

Caption: Androgen “backdoor” steroidogenesis pathway. The orange boxes bear the names of the steroid precursors at early stages of steroidogenesis and for 17OHP and its derivatives; reddish boxes for the cortisol pathway and its metabolite; blue areas (and mixed orange/blue) are background for androgens and their precursors; and finally gray boxes bear names of enzymes, which are involved in consecutive steps of steroidogenesis. The bluish arrows depict steps of the androgen backdoor pathway. The left side of the figure presents a few steps of steroidogenesis leading to cortisol synthesis (steroidogenesis beginning from cholesterol towards mineralocorticoid pathway is omitted), which are adjacent the rectangle area displaying the irreversible pathway from 17OH-progesterone to pregnanetriolone, a marker of adrenal origin of 17OHP. The upper row (from 17OH-pregnenolone) presents canonical steroidogenic steps to dehydroepiandrosterone (and its sulfate), which initiate progression of so-called classic androgen pathways toward testosterone and thereafter, to 5α-dihydrotestosterone. The main substrate appears to be 17OH-progesterone, which fuels (broad bluish arrows) the ”androgen backdoor pathway" and eventually reaches 5α-dihydrotestosterone with omission of testosterone as an intermediate step. The abbreviations of the enzymes involved in each step are displayed in gray boxes: AKR1C1/4 aldo-keto reductase 1C1/1C4 (3αHSD), AKR1C2/4 aldo-keto reductase 1C2/1C4 (3αHSD), AKR1C3 aldo-keto reductase 1C3 (17β-hydroxysteroid dehydrogenase type 5), CYB5 cytochrome b5, CYP11B1 cytochrome P450 11β-hydroxylase, CYP17A1 cytochrome P450 17α-hydroxylase/17,20-lyase, CYP21A2 cytochrome P450 21α-hydroxylase, HSD11B1 11β-hydroxysteroid dehydrogenase type 1 (mainly reductase 11BHSD), HSD11B2 11β-hydroxysteroid dehydrogenase type 2 (mainly oxidase 11BHSD), HSD3B2 3b-hydroxysteroid dehydrogenase type 2, HSD17B3/5 17β-hydroxysteroid dehydrogenase type 3/type 5, HSD17B6 17β-hydroxysteroid dehydrogenase type 6, 3αHSD 3α-hydroxysteroid dehydrogenase, 20αHSD 20α-hydroxysteroid dehydrogenase, SRD5A1 steroid 5α-reductase type 1, SRD5A2 steroid 5α-reductase type 2, SRD5B steroid 5β-reductase (AKR1D1 5b-reductase), SULT2A1 sulfotransferase 2A1 (DHEA sulfotransferase). Steroid metabolites usually estimated in urines are indicated in red letters close to their steroid precursors.
Paper: Non-Classic Disorder of Adrenal Steroidogenesis and Clinical Dilemmas in 21-Hydroxylase Deficiency Combined with Backdoor Androgen Pathway. Mini-Review and Case Report. Marta Sumińska, et al. Int J Mol Sci. 2020 Jul;21(13):4622. PMC7369945, F1
Pathway figure: Androgen “backdoor” steroidogenesis pathway
